4-(gamma-glutamylamino)butanal dehydrogenase
Rhea reaction RHEA:42340

Enzyme classification: EC 1.2.1.99, 4-(gamma-glutamylamino)butanal dehydrogenase
Equation: 4-(gamma-L-glutamylamino)butanal + NAD(+) + H2O = 4-(gamma-L-glutamylamino)butanoate + NADH + 2 H(+)
Left side:
- 4-(gamma-L-glutamylamino)butanal [γ-glutamyl-γ-aminobutyraldehyde zwitterion]: CHEBI:61508; formula C9H16N2O4, charge 0; SMILES [NH3+][C@@H](CCC(=O)NCCCC=O)C(=O)[O-]
- NAD(+) [NAD(1−)]: CHEBI:57540; formula C21H26N7O14P2, charge -1; SMILES NC(=O)c1ccc[n+]([C@@H]2O[C@H](COP(=O)([O-])OP(=O)([O-])OC[C@H]3O[C@@H](n4cnc5c(N)ncnc54)[C@H](O)[C@@H]3O)[C@@H](O)[C@H]2O)c1
- H2O [water]: CHEBI:15377; formula H2O, charge 0; SMILES O
Right side:
- 4-(gamma-L-glutamylamino)butanoate [4-(L-γ-glutamylamino)butanoate]: CHEBI:58800; formula C9H15N2O5, charge -1; SMILES [NH3+][C@@H](CCC(=O)NCCCC(=O)[O-])C(=O)[O-]
- NADH [NADH(2−)]: CHEBI:57945; formula C21H27N7O14P2, charge -2; SMILES NC(=O)C1=CN([C@@H]2O[C@H](COP(=O)([O-])OP(=O)([O-])OC[C@H]3O[C@@H](n4cnc5c(N)ncnc54)[C@H](O)[C@@H]3O)[C@@H](O)[C@H]2O)C=CC1
- 2 x H(+) [hydron]: CHEBI:15378; formula H, charge 1; SMILES [H+]
Reaction SMILES (left to right): [H]C(=O)CCCNC(=O)CC[C@H]([NH3+])C(=O)[O-].NC(=O)C1=CC=C[N+]([C@@H]2O[C@H](COP(=O)([O-])OP(=O)([O-])OC[C@H]3O[C@@H](N4C=NC5=C4N=CN=C5N)[C@H](O)[C@@H]3O)[C@@H](O)[C@H]2O)=C1.[H]O[H]>>[NH3+][C@@H](CCC(=O)NCCCC(=O)[O-])C(=O)[O-].NC(=O)C1=CN([C@@H]2O[C@H](COP(=O)([O-])OP(=O)([O-])OC[C@H]3O[C@@H](N4C=NC5=C4N=CN=C5N)[C@H](O)[C@@H]3O)[C@@H](O)[C@H]2O)C=CC1.[H+].[H+]
Status: approved, chemically balanced.
Gene Ontology function: GO:0004029 aldehyde dehydrogenase (NAD+) activity
Cross-references: EcoCyc RXN0-3922; MetaCyc RXN0-3922; KEGG R07417
Specific form of: an aldehyde + NAD(+) + H2O = a carboxylate + NADH + 2 H(+) (RHEA:16185)

Enzymes curated in Swiss-Prot (1 proteins, 1 organisms):
- Escherichia coli (strain K12): puuC, Gamma-glutamyl-gamma-aminobutyraldehyde dehydrogenase (P23883; physiological direction left-to-right; experimental; PMID:15590624, PMID:22636776)

Literature: PMID:15590624
